ATXN7L1 (ataxin 7-like 1)
Signalling relations curated in SPIKE. Organism: Homo sapiens.

Interacts with: ZNF862 (Y2H) [PMID 12421765]